Telotristat
KEGG drug group DG02809

Members:
D09973  Telotristat (USAN/INN)
D09974  Telotristat ethyl (USAN)
D09975  Telotristat etiprate (USAN)  <US>

Comment:
ATC code: A16AX15
